Type: protein
Organism: Homo sapiens

Curated causal relations that act on it:
1. INSR (Insulin receptor) up-regulates [this protein] (indirect).
  Evidence (PMID 12730241; Homo sapiens, muscle, skeletal muscle, kidney): Irs5/dok4 and irs6/[this protein] represent two new signaling proteins with potential roles in insulin and igf-1 action
2. RET (Proto-oncogene tyrosine-protein kinase receptor Ret) up-regulates [this protein] by binding.
  Evidence (PMID 11470823; Homo sapiens): Dok-4 and dok-5 enhance c-ret-dependent activation of mitogen-activated protein kinase

Regulated entity: DOK5
Identifier: Q9P104
Protein name: Docking protein 5